Relations of Homo sapiens SKA3 in Comparative Toxicogenomics Database, through Pathway Commons
This database curates links between chemicals and genes. Its gene-to-gene pairs are inferred by rule, often only because both genes are linked to the same chemical, so the cited papers may not show a direct effect.

SKA3 has its state changed by OGA.
SKA3 is affected by 2,3,7,8-tetrachlorodibenzodioxine [PMID 22574217]; 2-palmitoylglycerol [PMID 37199045]; Dasatinib [PMID 20579391]; Delta(9)-tetrahydrocannabinol [PMID 29691375]; Enterolactone [PMID 19167446]; FR900359 [PMID 37730182]; N-Nitrosopyrrolidine [PMID 32234424]; Resveratrol [PMID 19167446]; acrylamide [PMID 32763439]; aflatoxin B1 [PMID 22100608, 27153756]; all-trans-retinoic acid [PMID 33167477]; atrazine [PMID 22378314]; benzo[a]pyrene [PMID 27901495, 32234424]; benzo[a]pyrene diol epoxide I [PMID 20382639]; bisphenol A [PMID 25181051, 29275510]; cadmium atom [PMID 35301059]; caffeine [PMID 35688186]; calcitriol [PMID 21592394]; copper(II) sulfate [PMID 19549813]; coumestrol [PMID 19167446]; enzyme inhibitor [PMID 23301498]; ethanol [PMID 29432896]; folic acid [PMID 24657277]; gold molecular entity [PMID 34973136]; hydrogen peroxide [PMID 23410634].
SKA3 is affected by lead(0) [PMID 28903495]; menadione [PMID 23410634]; methotrexate [PMID 17400583, 24657277]; paracetamol [PMID 22230336, 29067470, 33387578]; perfluorooctanoic acid [PMID 36326898]; phenethyl isothiocyanate [PMID 26678675]; silicon dioxide [PMID 23806026]; sodium arsenite [PMID 25493608, 29301061, 29361514, 37682722]; sunitinib [PMID 31533062]; temozolomide [PMID 31758290]; tert-butyl hydroperoxide [PMID 23410634]; testosterone [PMID 21592394]; valproic acid [PMID 23179753, 27188386].